One subsystem of Published model iCB925, a genome-scale metabolic model of an organism that the file does not name: 2 reactions and 3 genes.
The model file names no subsystems; reactions are grouped by the subsystem or pathway that their identifiers have in BiGG, VMH, KEGG or MetaCyc, so a group may be only a fragment of its pathway.

reaction | equation | compartment | EC | gene rule | PMID
6,7-dihydropteridine reductase | dhbpt + h + nadh → nad + thbpt | cytoplasm | 1.5.1.34 | Cbei_0346 or Cbei_3057 | -
6-pyruvoyltetrahydropterin synthase | ahdt → 6pthp + pppi | cytoplasm | 4.2.3.12 | Cbei_2538 | -

Subsystem: Tetrahydrobiopterin